ethyl acetate
Rattus norvegicus, Comparative Toxicogenomics Database, MeSH C007650

Interactions in context:
- [2,3,4,5-Tetrahydro-7,8-dihydroxy-1-phenyl-1H-3-benzazepine binds to and results in increased activity of DRD1 protein] which results in increased susceptibility to ethyl acetate (PMID 9537685)
- [SCH 23390 binds to and results in decreased activity of DRD1 protein] inhibits the reaction [[2,3,4,5-Tetrahydro-7,8-dihydroxy-1-phenyl-1H-3-benzazepine binds to and results in increased activity of DRD1 protein] which results in increased susceptibility to ethyl acetate] (PMID 9537685)
